Relations of Homo sapiens 1-alkyl-sn-glycero-3-phosphocholine in Recon X, through Pathway Commons
Pathway Commons derived these pairs by rule from the database's reactions. Any PMIDs belong to those reactions, and may not test the pair.

1-alkyl-sn-glycero-3-phosphocholine is produced from 1-alkyl-sn-glycerol 3-phosphate(2-); 2-acetyl-1-alkyl-sn-glycero-3-phosphocholine [PMID 7669037, 8028668, 8675689, 8955149]; 2-acyl-1-alkyl-sn-glycero-3-phosphocholine; choline.
1-alkyl-sn-glycero-3-phosphocholine is used to produce 1-alkyl-sn-glycerol 3-phosphate(2-); 2-acetyl-1-alkyl-sn-glycero-3-phosphocholine; choline; coenzyme A(4-).
1-alkyl-sn-glycero-3-phosphocholine reacts with acetyl-CoA(4-).